Pathway figure: Catalytic activities, molecular connections, and biological functions of plant RNA exosome complexes
Paper: Catalytic activities, molecular connections, and biological functions of plant RNA exosome complexes. Heike Lange, et al. Plant Cell. 2022 Mar;34(3):967-988. PMC8894942, F7

Caption: Biological roles of plant exosome cofactors. (Upper left) The RNA helicase MTR4 and the exoribonuclease RRP6L2 are predominantly located in nucleoli and contribute to ribosome biogenesis by processing and degrading pre-rRNAs and rRNA processing by-products. Efficient ribosome biogenesis is essential for plant growth and development, and its impairment triggers a ribosome stress response pathway () that leads to defects in vein pattern formation, leaf morphology, and reduced rosette size. (Upper right) The RNA Helicase HEN2, part of the nucleoplasmic NEXT complex and likely also a component of a PAXT-like connection, plays a central role in RNA surveillance, that is, the elimination of diverse types of non-rRNAs including mRNAs and lncRNAs in the nucleus. HEN2 is involved in flower development and perhaps in pathogen immunity and preventing an auto-immune phenotype via mechanisms that are not yet understood. (Lower parts) RNA degradation by cytosolic exosome complexes is assisted by the evolutionarily conserved Ski-complex consisting of the RNA helicase SKI2, SKI3, and two SKI8 subunits. Other cytoplasmic exosome cofactors are SKI7, the plant-specific protein RIPR, and RST1, a homolog of human FOCAD. Cytosolic exosomes degrade mRNAs and are particularly important for NSD. In Arabidopsis, the exosome-mediated degradation of CER3 mRNA prevents the production of CER3-derived siRNAs and the posttranscriptional silencing of CER3 expression. Silencing of CER3 mRNA results in strongly reduced levels of the very-long-chain aldehyde decarbonylase CER3, which is required for the normal deposition of cuticular waxes.
